Pathway: menaquinone biosynthesis
Organism: Chromobacterium violaceum (strain ATCC 12472 / DSM 30191 / JCM 1249 / CCUG 213 / NBRC 12614 / NCIMB 9131 / NCTC 9757 / MK)

Class: Quinol/quinone metabolism

Sub-pathway: menaquinol from 1,4-dihydroxy-2-naphthoate
Step 2 of 2: Ubiquinone/menaquinone biosynthesis C-methyltransferase UbiE, gene ubiE (CV_0989), UniProt Q7NZD3, EC 2.1.1.163, 2.1.1.201
  a 2-demethylmenaquinol + S-adenosyl-L-methionine = a menaquinol + S-adenosyl-L-homocysteine + H(+) [RHEA:42640]
  a 2-methoxy-6-(all-trans-polyprenyl)benzene-1,4-diol + S-adenosyl-L-methionine = a 5-methoxy-2-methyl-3-(all-trans-polyprenyl)benzene-1,4-diol + S-adenosyl-L-homocysteine + H(+) [RHEA:28286]
  Function: Methyltransferase required for the conversion of demethylmenaquinol (DMKH2) to menaquinol (MKH2) and the conversion of 2-polyprenyl-6-methoxy-1,4-benzoquinol (DDMQH2) to 2-polyprenyl-3-methyl-6-methoxy-1,4-benzoquinol (DMQH2).
  Evidence for the pathway: by sequence model
